Reaction: Octanoyl-CoA + Glucosylglycerate <-> Coenzyme A + Octanoyl-glucosylglycerate (SABIO-RK)

Mycobacterium hassiacum: Acyltransferases (EC 2.3.1), octT (K5BJH8). Source: Octanoylation of early intermediates of mycobacterial methylglucose lipopolysaccharides (PMID 26324178).
  - Glucosylglycerate + Octanoyl-CoA => Octanoyl-glucosylglycerate + Coenzyme A; rate law Michaelis-Menten; recombinant; pH 8, 37 °C; concentration(Glucosylglycerate) 0.02 M, Km(Octanoyl-CoA) 1e-05 ± 2e-06 M, kcat 0.0001667 ± 1.167e-05 s^-1, concentration(unknown compound) 0.04 mg/ml, Vmax 3.5e-07 ± 1.667e-08 mol s^-1 g^-1, kcat/Km(Octanoyl-CoA) 18.33 ± 3.333 M^-1 s^-1
  - Octanoyl-CoA + Glucosylglycerate => Octanoyl-glucosylglycerate + Coenzyme A; rate law Michaelis-Menten; recombinant; pH 8, 37 °C; Km(Glucosylglycerate) 0.0066 ± 0.00078 M, Vmax 5.333e-07 ± 3.333e-08 mol s^-1 g^-1, concentration(Octanoyl-CoA) 0.0001 M, kcat/Km(Glucosylglycerate) 0.05 ± 0.006667 M^-1 s^-1, kcat 0.0003333 ± 1.667e-05 s^-1, concentration(unknown compound) 0.04 mg/ml
Mycobacterium smegmatis: Acyltransferases (EC 2.3.1), octT (A0R109). Source: Octanoylation of early intermediates of mycobacterial methylglucose lipopolysaccharides (PMID 26324178).
  - Glucosylglycerate + Octanoyl-CoA => Coenzyme A + Octanoyl-glucosylglycerate; rate law Michaelis-Menten; recombinant; pH 8, 37 °C; concentration(Glucosylglycerate) 0.045 M, kcat/Km(Octanoyl-CoA) 25 ± 3.333 M^-1 s^-1, concentration(unknown compound) 0.025 mg/ml, Vmax 3.167e-07 ± 5e-08 mol s^-1 g^-1, kcat 0.0003333 ± 5e-05 s^-1, Km(Octanoyl-CoA) 2e-05 ± 2e-06 M
  - Octanoyl-CoA + Glucosylglycerate => Coenzyme A + Octanoyl-glucosylglycerate; rate law Michaelis-Menten; recombinant; pH 8, 37 °C; kcat/Km(Glucosylglycerate) 2 ± 0.0003333 M^-1 s^-1, Km(Glucosylglycerate) 0.019 ± 0.0086 M, concentration(unknown compound) 0.025 mg/ml, kcat 0.0003333 ± 1e-05 s^-1, concentration(Octanoyl-CoA) 0.0001 M, Vmax 3.333e-07 ± 8.333e-08 mol s^-1 g^-1